MNXR112387: paromamine:oxygen 6'-oxidoreductase

Reaction: 6'-oxoparomamine + H2O2 = paromamine + O2
Mass and charge balanced.
EC numbers: 1.1.3.-; 1.1.3.43 (paromamine 6'-oxidase)

The same reaction in each source database:
- KEGG R08896 (paromamine:oxygen 6'-oxidoreductase): Paromamine + Oxygen <=> 6'-Dehydro-6'-oxoparomamine + Hydrogen peroxide
- MetaCyc RXN-13165: paromamine + dioxygen => 6'-dehydroparomamine + hydrogen peroxide
- Rhea 34035: paromamine + O2 = 6'-oxoparomamine + H2O2
- ModelSEED rxn15850 (paromamine:oxygen oxidoreductase; R08896; paromamine 6'-oxidase; paromamine:oxygen 6'-oxidoreductase): O2 + Paromamine = H2O2 + 6'-Dehydro-6'-oxoparomamine
